Pathway figure: MicroRNAs (miRNAs) are involved in pathogenesis of multiple myeloma (MM) by targeting some signaling pathways in myeloma cells
Paper: Association of Chromosomal Translocation and MiRNA Expression with The Pathogenesis of Multiple Myeloma. Najmaldin Saki, et al. Cell J. 2014 Summer;16(2):99-110. PMC4072077, F1
Automatic matches of the figure's words to Homo sapiens gene names (unchecked): CDC25A, IRAK1, PELI2, STAT3, ASF1B, PSMD10, SOCS1, MDM2, IGF1R, IGF1

Caption: MicroRNAs (miRNAs) are involved in pathogenesis of multiple myeloma (MM) by targeting some signaling pathways in myeloma cells. Oncogenic miRNAs are shown in blue and tumor suppressive miRNAs are shown in green. Expression of 361-3p/-30e, 19a/b and 17-92 miRNAs as oncogenes are increased in myeloma cells. The first two miRNAs respectively target the PPP2R4 and SOCS1 genes and activate the IL-6 signaling pathway, eventually augmenting the growth of myeloma cells. Expression of 17-92 miRNA in myeloma cells prevents their apoptosis by reduced expression of Bim. -15a/-16, -215-194-192, -146a/-135b,-34a,-29b and -214 miRNAs have been identified as tumor suppressors in MM. Decreased level of -215-194-192, -146a and -15a/-16 miRNA results in increased expression of MDM2, IRAK1/PELI2 and cyclin D1/D2, respectively, with increased growth of myeloma cells as a result. Increased miRNA-214 can induce the expression of p53 and apoptosis of myeloma cells by reducing the expression of PSMD10 and ASF1B. Expression of miRNA-29b and miRNA-34a are decreased in myeloma cells; miRNA-29b causes apoptosis by reducing expression of Mcl-1 involved in the IL-6 pathway.IRAK1;IL-1 receptor associated kinase, PELI2; Protein pellino homolog 2, SOCS1; Suppressor of cytokine signaling 1, IGF- 1/IGF-1R; Insulin-like growth factor/receptor, MCL-1; Myeloid-cell-leukemia, MDM2; Mouse double minute 2 homolog, CDC25A; Cell division cycle 25 homolog A, BCL-2; B-cell lymphoma 2, PPP2R4; Protein phosphatase 2 activator regulatory subunit 4 and ASF1B; Anti-silencing function 1 homolog B.
